# ADAM32
Organism: Homo sapiens
Identifier: Q8TC27
Protein name: Disintegrin and metalloproteinase domain-containing protein 32

Regulation collected from pathway and interaction resources:
1. E2F4 (Transcription factor E2F4) regulates transcription of ADAM32 [HTRIdb; PMID 17531812]
2. FOXP3 (Forkhead box protein P3) regulates transcription of ADAM32 [HTRIdb; PMID 20554955]

Intercellular roles and location: cell surface, cell surface enzyme, ecm regulator, intracellular, plasma membrane transmembrane, receptor, transmembrane, transmembrane predicted